# BCR-ABL (p210 fusion protein)-GRB2 complex

Organism: Homo sapiens

## Subunits
BCR/ABL p210 fusion protein (BCR/ABL fusion, UniProt A1Z199)
Growth factor receptor-bound protein 2 (GRB2, UniProt P62993). Isoform GRB3-3 does not bind to phosphorylated epidermal growth factor receptor (EGFR) but inhibits EGF-induced transactivation of a RAS-responsive element. Isoform GRB3-3 acts as a dominant negative protein over GRB2 and by suppressing proliferative signals, may trigger active programmed cell death